1D-myo-inositol (2) monophosphate (cpd24655) in ModelSEED biochemistry

formula C6H11O9P, charge -2, mass 260.0; SMILES O=P([O-])([O-])O[C@@H]1[C@H](O)[C@@H](O)[C@H](O)[C@@H](O)[C@@H]1O; InChIKey INAPMGSXUVUWAF-QWBQGLJISA-L

Synonyms: (1s,2R,3S,4s,5R,6S)-2,3,4,5,6-pentahydroxycyclohexyl phosphate; 1D-myo-inositol 2-monophosphate; 1D-myo-inositol 2-phosphate; D-myo-inositol 2-monophosphate; D-myo-inositol (2) monophosphate; D-myo-inositol (2)-monophosphate(2-); D-myo-inositol (2)-phosphate(2-); I2P(2-)

MetaCyc CPD-6746; ChEBI 84142

Formed in:
- H2O + 1D-myo-inositol (1,2) biphosphate => Phosphate + 1D-myo-inositol (2) monophosphate (rxn24270)
- H2O + 1D-myo-inositol (2,4) bisphosphate => Phosphate + 1D-myo-inositol (2) monophosphate (rxn24283)
- H2O + 1D-myo-inositol (2,5) bisphosphate => Phosphate + 1D-myo-inositol (2) monophosphate (rxn44855)
Consumed in:
- H2O + 1D-myo-inositol (2) monophosphate => Phosphate + L-Inositol (rxn21255, EC 3.1.3.25)